Organisms with evidence: Pisum sativum
Source: PlantCyc 17.0

Reaction steps:
1. (3R,4R)-3-(6-hydroxy-1,3-benzodioxol-5-yl)-3,4-dihydro-2H-chromene-4,7-diol => 7,2'-dihydroxy-4',5'-methylenedioxyisoflav-3-ene + H2O (EC 4.2.1)
   no enzyme is linked to this step in the database
2. 7,2'-dihydroxy-4',5'-methylenedioxyisoflav-3-ene + H2O => 7,2,2'-trihydroxy-4',5'-methylenedioxyisoflav-3-ene (EC 4.2.1)
   no enzyme is linked to this step in the database
3. 7,2,2'-trihydroxy-4',5'-methylenedioxyisoflav-3-ene + dioxygen + NADPH + H+ => (3R,4R)-7,2,4,2'-tetrahydroxy-4',5'-methylenedioxyisoflav-3-ene + H2O + NADP+ (EC 1.14.13)
   no enzyme is linked to this step in the database
4. (3R,4R)-7,2,4,2'-tetrahydroxy-4',5'-methylenedioxyisoflav-3-ene => (+)-6a-hydroxymaackiain + H2O (EC 4.2.1)
   no enzyme is linked to this step in the database
5. (-)-maackiain => (+)-maackiain
   no enzyme is linked to this step in the database
6. (+)-maackiain + a reduced [NADPH-hemoprotein reductase] + dioxygen => (+)-6a-hydroxymaackiain + an oxidized [NADPH-hemoprotein reductase] + H2O (EC 1.14.14)
   enzyme: pterocarpan 6a-hydroxylase [Pisum sativum], gene not recorded
7. S-adenosyl-L-methionine + (+)-6a-hydroxymaackiain => H+ + (+)-pisatin + S-adenosyl-L-homocysteine (EC 2.1.1.270)
   enzyme: 6a-hydroxymaackiain-3-O-methyltransferase [Pisum sativum], encoded by HMM6
   follows step 4

Genes (1): HMM6

The pathway described above is: (+)-pisatin biosynthesis

Identifier: PWY-2467
Pathway class: Isoflavonoid Phytoalexin Biosynthesis; Isoflavonoid Biosynthesis
Linked pathways: (+)-maackiain -> (-)-maackiain biosynthesis
Expected taxonomic range: Fabaceae
References: PMID 8037464, 9349277, 2505672, 6540173

Summary:
Pisatin is the major phytoalexin in pea (Pisum sativum) formed upon microbial infection via 6a-hydroxylation of maackiain and subsequent 3-O-methylation. Unlike the other major pterocarpans in legumes pisatin possesses a (+) or (S) stereochemistry, which is opposite to even the intermediates found in the biosynthetic route of pisatin. The question of how the final stereochemistry of pisatin is accomplished is still not known. It has been shown that (+) and/or (-)-pisatin can be produced in pea under the condition, that the entry substrate (maackiain), represents an enantiomer of the same stereochemistry. The penultimate intermediate in maackiain biosynthesis of pea, sophorol, has been shown to have a (-) or (R) stereochemistry, introduced by the isoflavone reductase [PMID 8037464]. It has also been demonstrated that the last enzyme of the pathway, the 6a-hydroxymaackiain-3-O-methyltransferase (HMKMT) prefers the (+)-enantiomer over the (-)-enantiomer of 6a-hydroxymaackiain [PMID 9349277]. Thus, the change in stereochemistry during the synthesis of pisatin must occur between the production of (-)isoflavanone and (+)6a-hydroxymaackiain. The very similar enzyme sequence involved in the biosynthesis of the pterocarpan gluceollins [PMID 2505672] [PMID 6540173] confirms that the 6a-hydroxylation of the corresponding substrate in soybean (3,9-dihydroxypterocarpan) proceeds with retention of configuration.
